vitamin D3 24-hydroxylase
Rhea reaction RHEA:24984

Enzyme classification: EC 1.14.15.16, vitamin D3 24-hydroxylase
Equation: (1S)-1,23-dihydroxy-24,25,26,27-tetranorcalciol + 2 reduced [adrenodoxin] + O2 + 2 H(+) = (1S)-1-hydroxy-23-oxo-24,25,26,27-tetranorcalciol + 2 oxidized [adrenodoxin] + 2 H2O
Left side:
- (1S)-1,23-dihydroxy-24,25,26,27-tetranorcalciol: CHEBI:47818; formula C23H36O3, charge 0; SMILES C=C1/C(=C\C=C2/CCC[C@]3(C)[C@@H]([C@H](C)CCO)CC[C@@H]23)C[C@@H](O)C[C@@H]1O
- O2 [dioxygen]: CHEBI:15379; formula O2, charge 0; SMILES O=O
- 2 x reduced [adrenodoxin]: GENERIC:9998; reactive part [2Fe-2S](1+) (CHEBI:33738)
- 2 x H(+) [hydron]: CHEBI:15378; formula H, charge 1; SMILES [H+]
Right side:
- (1S)-1-hydroxy-23-oxo-24,25,26,27-tetranorcalciol: CHEBI:47820; formula C23H34O3, charge 0; SMILES C=C1/C(=C\C=C2/CCC[C@]3(C)[C@@H]([C@H](C)CC=O)CC[C@@H]23)C[C@@H](O)C[C@@H]1O
- 2 x oxidized [adrenodoxin]: GENERIC:9999; reactive part [2Fe-2S](2+) (CHEBI:33737)
- 2 x H2O [water]: CHEBI:15377; formula H2O, charge 0; SMILES O
Reaction SMILES (left to right): [H][C@@]12CC[C@]([H])([C@H](C)CCO)[C@@]1(C)CCC/C2=C\C=C1\C[C@@H](O)C[C@H](O)C1=C.S1[Fe]S[Fe+]1.S1[Fe]S[Fe+]1.O=O.[H+].[H+]>>[H][C@@]12CC[C@]([H])([C@H](C)CC=O)[C@@]1(C)CCC/C2=C\C=C1\C[C@@H](O)C[C@H](O)C1=C.S1[Fe+]S[Fe+]1.S1[Fe+]S[Fe+]1.[H]O[H].[H]O[H]
Status: approved, chemically balanced.

Enzymes curated in Swiss-Prot (3 proteins, 3 organisms):
- Homo sapiens (Human): CYP24A1, 1,25-dihydroxyvitamin D(3) 24-hydroxylase, mitochondrial (Q07973; physiological direction left-to-right; experimental; PMID:21675912, PMID:24893882)
- Rattus norvegicus (Rat): Cyp24a1, 1,25-dihydroxyvitamin D(3) 24-hydroxylase, mitochondrial (Q09128; physiological direction left-to-right; experimental; PMID:10231362)
- Mus musculus (Mouse): Cyp24a1, 1,25-dihydroxyvitamin D(3) 24-hydroxylase, mitochondrial (Q64441; physiological direction left-to-right; by similarity)

Literature: PMID:15358094, PMID:16617161, PMID:24893882, PMID:15544953
